FOXM1 (forkhead box M1)
Signalling relations curated in SPIKE. Organism: Homo sapiens.

Upstream: CycA-Cdk2 activates (+) FOXM1 by phosphorylation [Major 2004, PMID 15024056]
Upstream: PLK1 activates (+) FOXM1 by phosphorylation [Fu 2008, PMID 19160488]
Downstream: FOXM1 activates (+) CDC25C by transcription regulation [Zhao 2006, PMID 16955137] [Wang 2010, PMID 20351091]
Downstream: FOXM1 activates (+) PLK1 by transcription regulation [Costa 2005, PMID 15689977] [Laoukili 2005, PMID 15654331] [Kim 2005, PMID 15817462] [Madureira 2006, PMID 16809346] [Wang 2005, PMID 16314512] [Gusarova 2007, PMID 17173139] [Krupczak-Hollis 2004, PMID 15531365]
Downstream: FOXM1 activates (+) AURKB by transcription regulation [Kim 2005, PMID 15817462] [Wang 2005, PMID 16314512] [Costa 2005, PMID 15689977] [Gusarova 2007, PMID 17173139]
Downstream: FOXM1 activates (+) CENPF by transcription regulation [Laoukili 2005, PMID 15654331] [Costa 2005, PMID 15689977]
Downstream: FOXM1 activates (+) CCNB1 by transcription regulation [Wang 2001, PMID 11391529] [Leung 2001, PMID 11682060] [Costa 2005, PMID 15689977] [Ye 1999, PMID 10567581] [Kim 2005, PMID 15817462] [Wang 2001, PMID 11572993]
Downstream: FOXM1 activates (+) CDC25A by transcription regulation [Costa 2005, PMID 15689977]
Downstream: FOXM1 activates (+) CDC25B by transcription regulation [Wang 2005, PMID 16314512] [Nakamura 2010, PMID 20823107] [Wang 2002, PMID 12482952] [Costa 2005, PMID 15689977]
Downstream: FOXM1 regulates (effect not stated) SLC2A2 by transcription regulation [Ho Sui 2005, PMID 15933209]
Downstream: FOXM1 activates (+) SKP2 by transcription regulation [Liu 2006, PMID 16585184] [Wang 2005, PMID 16314512]
Downstream: FOXM1 activates (+) XRCC1 by transcription regulation [Tan 2007, PMID 17101782]
Downstream: FOXM1 regulates (effect not stated) VEGFA by transcription regulation [Zhang 2008, PMID 18974115]
Downstream: FOXM1 regulates (effect not stated) MYC by transcription regulation [Wierstra 2007, PMID 17655499] [Ye 1999, PMID 10567581] [Wierstra 2006, PMID 16965535] [Wierstra 2007, PMID 17141659] [Wang 2001, PMID 11391529]
Downstream: FOXM1 regulates (effect not stated) MMP2 by transcription regulation [Dai 2007, PMID 17404569]
Downstream: FOXM1 regulates (effect not stated) PROC by transcription regulation [Ho Sui 2005, PMID 15933209]
Downstream: FOXM1 regulates (effect not stated) PECAM1 by transcription regulation [Kim 2005, PMID 15817462]
Downstream: FOXM1 regulates (effect not stated) ITGB1 by transcription regulation [Wang 2001, PMID 11391529] [Kim 2005, PMID 15817462]
Downstream: FOXM1 regulates (effect not stated) ONECUT1 by transcription regulation [Tan 2006, PMID 16618419]
Downstream: FOXM1 regulates (effect not stated) G6PC1 by transcription regulation [Ho Sui 2005, PMID 15933209]
Downstream: FOXM1 regulates (effect not stated) FOS by transcription regulation [Wierstra 2006, PMID 16965535]
Downstream: FOXM1 regulates (effect not stated) FOXF1 by transcription regulation [Kim 2005, PMID 15817462]
Downstream: FOXM1 activates (+) ESR1 by transcription regulation [Madureira 2006, PMID 16809346]
Downstream: FOXM1 regulates (effect not stated) ESR1 by transcription regulation [Madureira 2006, PMID 16809346]
Downstream: FOXM1 regulates (effect not stated) CYP7A1 by transcription regulation [Ho Sui 2005, PMID 15933209]
Downstream: FOXM1 regulates (effect not stated) LAMA4 by transcription regulation [Kim 2005, PMID 15817462]
Downstream: FOXM1 regulates (effect not stated) LAMA2 by transcription regulation [Kim 2005, PMID 15817462]
Downstream: FOXM1 regulates (effect not stated) MBP by transcription regulation [Devine-Beach 1990, PMID 1696259]
Downstream: FOXM1 activates (+) CENPA by transcription regulation [Wang 2005, PMID 16314512] [Wonsey 2005, PMID 15958562]
Downstream: FOXM1 activates (+) CENPB by transcription regulation [Wang 2005, PMID 16314512] [Radhakrishnan 2006, PMID 17018632]
Downstream: FOXM1 activates (+) CKS1B by transcription regulation [Wang 2005, PMID 16314512]
Downstream: FOXM1 regulates (effect not stated) CCND2 by transcription regulation [Zhao 2006, PMID 16955137]
Downstream: FOXM1 regulates (effect not stated) CDK1 by transcription regulation [Zhao 2006, PMID 16955137] [Ye 1999, PMID 10567581] [Kalinichenko 2003, PMID 12867420] [Wang 2002, PMID 12221098]
Downstream: FOXM1 regulates (effect not stated) CDC25A by transcription regulation [Wang 2001, PMID 11572993] [Wang 2001, PMID 11391529] [Wang 2005, PMID 16314512]
Downstream: FOXM1 regulates (effect not stated) CDKN1A by transcription regulation [Wang 2001, PMID 11391529] [Wang 2005, PMID 16314512] [Wang 2002, PMID 12482952]
Downstream: FOXM1 regulates (effect not stated) CDKN1B by transcription regulation [Wang 2005, PMID 16314512] [Kalinichenko 2004, PMID 15082532] [Wang 2002, PMID 12221098] [Kalin 2006, PMID 16452231]
Downstream: FOXM1 regulates (effect not stated) CDX2 by transcription regulation [Kalinichenko 2004, PMID 15082532] [Ye 1997, PMID 9032290]
Downstream: FOXM1 activates (+) BMI1 by transcription regulation [Li 2008, PMID 18408007]
Downstream: FOXM1 activates (+) BRCA2 by transcription regulation [Tan 2007, PMID 17101782]
Downstream: FOXM1 activates (+) BIRC5 by transcription regulation [Yoshida 2007, PMID 17408638] [Wang 2005, PMID 16314512] [Gusarova 2007, PMID 17173139] [Radhakrishnan 2006, PMID 17018632]
Downstream: FOXM1 activates (+) CCND1 by transcription regulation [Liu 2006, PMID 16585184] [Ye 1999, PMID 10567581] [Wang 2001, PMID 11391529] [Wang 2001, PMID 11572993]
Downstream: FOXM1 activates (+) MMP2 by transcription regulation [Dai 2007, PMID 17404569]
Interacts with: CCNB1 [PMID 15024056]; FOXO3 (IP) [PMID 16809346]; CDKN1B [PMID 15082532]; TBP [PMID 16965535]; TAF1 [PMID 16965535]; SP1 [PMID 17141659]; CDKN2A [PMID 15082532]; CREBBP [PMID 15024056]; CDC25B [PMID 15024056]; CHEK2 [PMID 17101782]; RB1 [PMID 15024056, 16913845]; ONECUT1 [PMID 16618419]; CDH1 [PMID 18758239]; MAPK1 [PMID 15671063]; CCNE1 [PMID 15024056, 16504183]; CDK2 [PMID 15024056]; GTF2E1 [PMID 16965535]; GTF2E2 [PMID 16965535]; GTF2A2 [PMID 16965535]; GTF2B [PMID 16965535]